Reactions with no subsystem in Methanosarcina acetivorans (part 2 of 3)
Subsystem of Benedict2011 - Genome-scale metoblic network of Methanosarcina acetivorans (iMB745) (BioModels BIOMD0000001097), a genome-scale metabolic model of Methanosarcina acetivorans. It holds 663 reactions and 578 genes.

231. Tryptophan transaminase, EC 2.6.1.27
   akg + trp-L <=> glu-L + indpyr  (cytoplasm)
   Genes: MA0925

232. Tyrosine transaminase, EC 2.6.1.1, 2.6.1.5, 2.6.1.57
   akg + tyr-L <=> 34hpp + glu-L  (cytoplasm)
   Genes: MA0636 or MA1385 or MA1819

233. DMHDRFS
   34hpp + 4r5au + h2o + 2 nadp => ddhrb + 3 h + 2 nadph + nh4 + oxa  (cytoplasm)
   Genes: (MA1490 or MA1489) and MA1491

234. LPPG:Fo 2-phospho-L-lactate transferase, EC 2.7.8.28
   ddhrb + lppg => f420-0 + gmp + h  (cytoplasm)
   Genes: MA0714

235. 5'-nucleotidase (GMP), EC 3.1.3.5
   gmp + h2o => gsn + pi  (cytoplasm)
   Genes: MA0104

236. Guanosine kinase, EC 2.7.1.73
   atp + gsn => adp + gmp + h  (cytoplasm)
   Genes: MA1373

237. Oxalate decarboxylase, EC 4.1.1.2
   h + oxa => co2 + for  (cytoplasm)
   Genes: MA2076

238. IOR3
   34hpp + coa + 2 fdox <=> co2 + 2 fdred + h + hphaccoa  (cytoplasm)
   Genes: (MA1022 or MA1727 or MA1982) and (MA1023 or MA1726)

239. IOR
   coa + 2 fdox + indpyr <=> co2 + 2 fdred + h + indaccoa  (cytoplasm)
   Genes: (MA1022 or MA1727 or MA1982) and (MA1023 or MA1726)

240. IOR2
   coa + 2 fdox + phpyr <=> co2 + 2 fdred + h + phaccoa  (cytoplasm)
   Genes: ((MA1022 or MA1727 or MA1982) and (MA1023 or MA1726)) or (MA2909 and MA2910 and MA2911)

241. NIT n1p4
   16 atp + 8 fdred + 16 h2o + n2 => 16 adp + 8 fdox + h2 + 6 h + 2 nh4 + 16 pi  (cytoplasm)
   Genes: (MA1208 and MA1209 and MA1210) or ((MA1205 or MA1213 or MA1633 or MA2032 or MA3627 or MA3895) and (MA1212 or MA1214 or MA3896) and (MA1211 or MA1215 or MA3897) and MA3898 and MA3899 and MA4195 and MA3900 and MA3901 and (MA2717 or MA3265)) or (MA1217 and MA1216 and MA1218 and (MA1219 or MA1631) and (MA1220 or MA1632))

242. CODH2
   co + 2 fdox + h2o => co2 + 2 fdred + 2 h  (cytoplasm)
   Genes: ((MA1016 or MA3860 or MA4399) and (MA1011 or MA3865)) or (MA3283 and (MA1309 or MA3282))

243. OORr
   akg + coa + 2 fdox <=> co2 + 2 fdred + h + succoa  (cytoplasm)
   Genes: MA3075 and MA3076

244. POR2
   accoa + co2 + 2 fdred + h <=> coa + 2 fdox + pyr  (cytoplasm)
   Genes: MA0032 and (MA0031 or MA2407) and MA0033 and MA0034

245. DGLY3POX
   2 fdox + g3p + h2o => 3pg + 2 fdred + 3 h  (cytoplasm)
   Genes: MA1714

246. Phosphoglycerate kinase, EC 2.7.2.3
   3pg + atp <=> 13dpg + adp  (cytoplasm)
   Genes: MA2669 or MA3592

247. Acylphosphatase, EC 3.6.1.7
   13dpg + h2o => 3pg + h + pi  (cytoplasm)
   Genes: MA3367

248. Phosphoglycerate mutase, EC 5.4.2.1, 5.4.2.11, 5.4.2.12
   2pg <=> 3pg  (cytoplasm)
   Genes: MA0132 or MA2400 or MA2671 or MA4007

249. Ribulose-bisphosphate carboxylase, EC 4.1.1.39
   co2 + h2o + rb15bp <=> 2 3pg + 2 h  (cytoplasm)
   Genes: MA4555

250. Glyceraldehyde-3-phosphate dehydrogenase, EC 1.2.1.12, 1.2.1.59
   g3p + nad + pi <=> 13dpg + h + nadh  (cytoplasm)
   Genes: MA1018 or MA3345

251. POR3
   co2 + 2 fdred + h + ppcoa <=> 2obut + coa + 2 fdox  (cytoplasm)
   Genes: (MA0032 and (MA0031 or MA2407) and MA0033 and MA0034) or (MA2909 and MA2910 and MA2911)

252. GLYALDOX
   2 fdox + glyald + h2o => 2 fdred + glyc-R + 3 h  (cytoplasm)
   Genes: MA2962 or MA3989

253. VOR
   3mob + coa + 2 fdox <=> co2 + 2 fdred + h + ibcoa  (cytoplasm)
   Genes: MA2909 and MA2910 and MA2911

254. Dihydrodipicolinate synthase
   aspsa + pyr => 23dhdp + 2 h2o  (cytoplasm)
   Genes: MA4473

255. DHDPRx
   nad + thdp <=> 23dhdp + h + nadh  (cytoplasm)
   Genes: MA4474

256. Dihydrodipicolinate reductase (NADPH), EC 1.3.1.26
   nadp + thdp <=> 23dhdp + h + nadph  (cytoplasm)
   Genes: MA4474

257. Malic enzyme (NAD), EC 1.1.1.38, 1.1.1.39
   mal-L + nad <=> co2 + nadh + pyr  (cytoplasm)
   Genes: MA1735

258. Malic enzyme (NADP), EC 1.1.1.40
   mal-L + nadp <=> co2 + nadph + pyr  (cytoplasm)
   Genes: MA1735

259. Pyruvate carboxylase, EC 6.4.1.1
   atp + hco3 + pyr => adp + h + oaa + pi  (cytoplasm)
   Genes: MA0674 and MA0675

260. Citrate synthase, EC 2.3.3.1, 2.3.3.16, 2.3.3.3
   cit + coa + h <=> accoa + h2o + oaa  (cytoplasm)
   Genes: MA0249

261. ACACT1
   2 accoa <=> aacoa + coa  (cytoplasm)
   Genes: MA4042

262. HMGCOASi
   aacoa + accoa + h2o => coa + h + hmgcoa  (cytoplasm)
   Genes: MA4041

263. HMGCOARi
   2 h + hmgcoa + 2 nadph <=> coa + mev-R + 2 nadp  (cytoplasm)
   Genes: MA3073

264. Mevalonate kinase  atp, EC 2.7.1.36
   atp + mev-R => 5pmev + adp + h  (cytoplasm)
   Genes: MA0602

265. PMVD
   5pmev + h => co2 + h2o + ipp  (cytoplasm)
   Genes: MA0601

266. IPPK
   atp + ipp => adp + ipdp  (cytoplasm)
   Genes: MA0603

267. DMATT2
   ipdp + m3hdp => 3hgrdp + ppi  (cytoplasm)
   Genes: MA0606

268. GRTT2
   3hgrdp + ipdp => 3hfrdp + ppi  (cytoplasm)
   Genes: MA0606 or MA1831 or MA3723 or MA4150 or MA4402

269. FRTT2
   3hfrdp + ipdp => 3hggdp + ppi  (cytoplasm)
   Genes: MA1831 or MA3723 or MA4150 or MA4402

270. DGGGPS2
   3hggdp + gggp => 3hdgggp + ppi  (cytoplasm)
   Genes: MA0961

271. CDGGGS2
   3hdgggp + ctp + h => 3hcdgggp + ppi  (cytoplasm)
   Genes: MA2010

272. CDGGGPP4
   3hcdgggp + glyc1p => 3hdggpgp + cmp + h  (cytoplasm)
   Genes: MA0264 or MA0525

273. DGGPGP2
   3hdggpgp + h2o => 3hdggpg + pi  (cytoplasm)
   Genes: MA1569

274. HATGH
   3hdggpg + 7 h + 7 nadph => 3hdpgpg + 7 nadp  (cytoplasm)
   Genes: MA0691 or MA0692 or MA1484

275. CDGGIPT2
   3hcdgggp + inost => 3hdggpi + cmp + h  (cytoplasm)
   Genes: MA0525

276. HATIH
   3hdggpi + 7 h + 7 nadph => 3hdpgpi + 7 nadp  (cytoplasm)
   Genes: MA0691 or MA0692 or MA1484

277. IPDPH
   h2o + ipdp <=> m3hdp  (cytoplasm)

278. OCTDPSYN
   hepdp + ipdp => octdp + ppi  (cytoplasm)
   Genes: MA4150

279. Hydroxybenzoate octaprenyltransferase, EC 2.5.1.39
   4hbz + octdp => 3ophb + ppi  (cytoplasm)
   Genes: MA0961

280. Homocitrate synthase
   accoa + akg + h2o => coa + h + hcit  (cytoplasm)
   Genes: MA3342

281. Homoserine O trans acetylase, EC 2.3.1.31
   accoa + hom-L <=> achms + coa  (cytoplasm)
   Genes: MA2714

282. 2-isopropylmalate synthase, EC 2.3.3.13
   3mob + accoa + h2o => 3c3hmp + coa + h  (cytoplasm)
   Genes: MA4615

283. 2-isopropylmalate hydratase, EC 4.2.1.33
   2ippm + h2o <=> 3c3hmp  (cytoplasm)
   Genes: (MA0202 or MA1223) and (MA1393 or MA0642 or MA4415)

284. Phosphotransacetylase, EC 2.3.1.8
   accoa + pi <=> actp + coa  (cytoplasm)
   Genes: MA3607

285. R2MMALSYN
   accoa + h2o + pyr => coa + h + r2mmal  (cytoplasm)
   Genes: MA3793

286. (R)-2-Methylmalate hydro-lyase
   r2mmal <=> citrac + h2o  (cytoplasm)
   Genes: (MA0202 or MA1223) and MA1393

287. Malate dehydrogenase, EC 1.1.1.299, 1.1.1.37
   mal-L + nad <=> h + nadh + oaa  (cytoplasm)
   Genes: MA0819

288. MDHy, EC 1.1.1.299, 1.1.1.82
   mal-L + nadp <=> h + nadph + oaa  (cytoplasm)
   Genes: MA0819

289. Pyruvate,phosphate dikinase., EC 2.7.9.1
   atp + pi + pyr => amp + h + pep + ppi  (cytoplasm)
   Genes: MA0608

290. Phosphoenolpyruvate carboxylase, EC 4.1.1.31
   co2 + h2o + pep => h + oaa + pi  (cytoplasm)
   Genes: MA2690

291. 3-phosphoshikimate 1-carboxyvinyltransferase, EC 2.5.1.19
   pep + skm5p <=> 3psme + pi  (cytoplasm)
   Genes: MA4544

292. Chorismate synthase, EC 4.2.3.5
   3psme => chor + pi  (cytoplasm)
   Genes: MA0550

293. Anthranilate synthase, EC 4.1.3.27
   chor + gln-L => anth + glu-L + h + pyr  (cytoplasm)
   Genes: MA2986 and MA2987

294. Anthranilate phosphoribosyltransferase, EC 2.4.2.18
   ppi + pran <=> anth + prpp  (cytoplasm)
   Genes: MA2989

295. Adenine phosphoribosyltransferase, EC 2.4.2.7, 2.4.2.8
   amp + ppi <=> ade + prpp  (cytoplasm)
   Genes: MA0717

296. Adenine deaminase, EC 3.5.4.2
   ade + h2o + h => hxan + nh4  (cytoplasm)
   Genes: MA2310

297. Hypoxanthine phosphoribosyltransferase (Hypoxanthine), EC 2.4.2.8
   hxan + prpp => imp + ppi  (cytoplasm)
   Genes: MA1687

298. Adenylosuccinate synthase, EC 6.3.4.4
   asp-L + gtp + imp => dcamp + gdp + 2 h + pi  (cytoplasm)
   Genes: MA1919 or MA4118

299. IMP dehydrogenase, EC 1.1.1.205
   h2o + imp + nad => h + nadh + xmp  (cytoplasm)

300. 5'-nucleotidase (XMP), EC 3.1.3.5
   h2o + xmp => pi + xtsn  (cytoplasm)
   Genes: MA0104

301. 5'-nucleotidase (IMP), EC 3.1.3.5, 3.1.3.99
   h2o + imp => ins + pi  (cytoplasm)
   Genes: MA0104

302. Insosine kinase, EC 2.7.1.73
   atp + ins => adp + h + imp  (cytoplasm)
   Genes: MA1373

303. ATP phosphoribosyltransferase, EC 2.4.2.17
   ppi + prbatp <=> atp + prpp  (cytoplasm)
   Genes: MA0217

304. BRFAPS
   4abz + h + prpp => Brfap + co2 + ppi  (cytoplasm)
   Genes: MA0339 or MA4006

305. DHPS3
   6hmhptpp + Brfap + h => dhrfap + ppi  (cytoplasm)
   Genes: MA1946 or MA3419

306. Glutamine phosphoribosyldiphosphate amidotransferase, EC 2.4.2.14
   gln-L + h2o + prpp => glu-L + ppi + pram  (cytoplasm)
   Genes: MA3193

307. Valine transaminase, EC 2.6.1.42, 2.6.1.6
   akg + val-L <=> 3mob + glu-L  (cytoplasm)
   Genes: MA4349

308. 3-methyl-2-oxobutanoate hydroxymethyltransferase, EC 2.1.2.11
   3mob + h2o + mlthf => 2dhp + thf  (cytoplasm)

309. 2-dehydropantoate 2-reductase, EC 1.1.1.169
   2dhp + h + nadph => nadp + pant-R  (cytoplasm)

310. POK
   atp + pant-R => adp + h + ppant-R  (cytoplasm)
   Genes: MA1278

311. PPTS
   ala-B + atp + ppant-R => 4ppan + amp + h + ppi  (cytoplasm)
   Genes: MA1278

312. Phosphopantothenate-cysteine ligase, EC 6.3.2.5
   4ppan + ctp + cys-L => 4ppcys + cmp + h + ppi  (cytoplasm)
   Genes: MA1280

313. Phosphopantothenoylcysteine decarboxylase, EC 4.1.1.36
   4ppcys + h => co2 + pan4p  (cytoplasm)
   Genes: MA1280

314. Pantetheine-phosphate adenylyltransferase, EC 2.7.7.3
   atp + h + pan4p <=> dpcoa + ppi  (cytoplasm)
   Genes: MA3546

315. Dephospho-CoA kinase, EC 2.7.1.24
   atp + dpcoa => adp + coa + h  (cytoplasm)

316. Phosphoribosylglycinamide synthase, EC 6.3.4.13
   atp + gly + pram => adp + gar + h + pi  (cytoplasm)
   Genes: MA3309

317. Phosphoribosylglycinamide formyltransferase, EC 2.1.2.2
   10fthf + gar => fgam + h + thf  (cytoplasm)
   Genes: MA0316 or MA3522

318. Phosphoribosylformylglycinamidine synthase, EC 6.3.5.3
   atp + fgam + gln-L + h2o => adp + fpram + glu-L + h + pi  (cytoplasm)
   Genes: (MA1963 or MA1964) and MA4055

319. Phosphoribosylaminoimidazole synthase, EC 6.3.3.1
   atp + fpram <=> adp + air + 2 h + pi  (cytoplasm)
   Genes: MA0130

320. 4 amino 5 hydroxymethyl 2 methylpyrimidine synthetase
   air + 2 h + nadh => 4ahmmp + gcald + nad + pi  (cytoplasm)
   Genes: MA0261 or MA1790 or MA4329

321. Hydroxymethylpyrimidine kinase (ATP), EC 2.7.1.49
   4ahmmp + atp => 4ampm + adp + 2 h  (cytoplasm)
   Genes: MA3197

322. Phosphomethylpyrimidine kinase, EC 2.7.4.7
   4ampm + atp <=> 2mahmp + adp  (cytoplasm)
   Genes: MA3197

323. Thiamine-phosphate diphosphorylase, EC 2.5.1.3
   2mahmp + 4mpetz + h <=> ppi + thmmp  (cytoplasm)
   Genes: MA2722

324. TMPKr
   atp + thmmp <=> adp + thmpp  (cytoplasm)
   Genes: MA0069

325. PYRTHMPPTRX
   h + pyr + thmpp => co2 + he2thpp  (cytoplasm)
   Genes: (MA1354 or MA1958 or MA3792) and MA3791

326. Thiamin pyrophosphatase, EC 3.6.1, 3.6.1.-, 3.6.1.15
   h2o + thmpp => h + pi + thmmp  (cytoplasm)
   Genes: MA3706

327. GCALDDr
   gcald + h2o + nad => glyclt + 2 h + nadh  (cytoplasm)
   Genes: MA2860

328. Phosphoribosylaminoimidazole carboxylase, EC 6.3.4.18
   air + atp + hco3 => 5caiz + adp + h + pi  (cytoplasm)
   Genes: MA0428 or MA1376 or MA4063

329. Phosphoribosylaminoimidazole carboxylase (mutase rxn), EC 5.4.99.18
   5aizc <=> 5caiz  (cytoplasm)
   Genes: MA0428 or MA1376 or MA4063

330. Phosphoribosylaminoimidazole carboxylase, EC 4.1.1.21
   air + co2 <=> 5aizc + h  (cytoplasm)
   Genes: MA1376

331. PRASCS
   5aizc + asp-L + atp <=> 25aics + adp + h + pi  (cytoplasm)
   Genes: MA4063

332. 5-carboxyamino-1-(5-phospho-D-ribosyl)imidazole carboxymutase
   5c5pdriaz <=> 5aizc  (cytoplasm)
   Genes: MA1376

333. 4-amino-2-methyl-5-phosphomethylpyrimidine synthetase
   air + h2o + nad => 4ampm + 2 for + 3 h + nadh  (cytoplasm)
   Genes: MA1790

334. NAPRTr
   nicrnt + ppi <=> h + nac + prpp  (cytoplasm)
   Genes: MA2533

335. Nicotinate-nucleotide diphosphorylase (carboxylating), EC 2.4.2.19
   2 h + prpp + quln => co2 + nicrnt + ppi  (cytoplasm)
   Genes: MA0322 or MA0955

336. NN5HBPRT
   5hbzid + nicrnt => 5pr5hbz + h + nac  (cytoplasm)

337. RZ5PP2
   5pr5hbz + h2o => pi + r5hbzi  (cytoplasm)
   Genes: MA0940

338. NNAT
   atp + h + nicrnt => dnad + ppi  (cytoplasm)
   Genes: MA3731

339. Deamino-NAD+ nucleotidohydrolase, EC 3.6.1.22, 3.6.1.9
   dnad + h2o => amp + 2 h + nicrnt  (cytoplasm)
   Genes: MA1439

340. 5'-nucleotidase, EC 3.1.3.-, 3.1.3.5
   h2o + nicrnt <=> nicrns + pi  (cytoplasm)
   Genes: MA0104

341. NAD synthase (nh3), EC 6.3.1.5, 6.3.5.1
   atp + dnad + nh4 => amp + h + nad + ppi  (cytoplasm)
   Genes: MA1030 or MA3526 or MA3715

342. Nicotinate-mononucleotide adenylyltransferase, EC 6.3.5.1
   atp + dnad + gln-L + h2o => amp + glu-L + h + nad + ppi  (cytoplasm)
   Genes: MA1030 or MA3526 or MA3715

343. Orotate phosphoribosyltransferase, EC 2.4.2.10
   orot5p + ppi <=> orot + prpp  (cytoplasm)
   Genes: MA0919 or MA2520 or MA3307

344. PRPPP, EC 3.6.1
   h2o + prpp => h + pi + r15bp  (cytoplasm)
   Genes: MA2851

345. RBPI, EC 5.3.1.29
   r15bp <=> rb15bp  (cytoplasm)
   Genes: MA2851

346. Phosphoribosylpyrophosphate synthetase, EC 2.7.6.1
   atp + r5p <=> amp + h + prpp  (cytoplasm)
   Genes: MA1167

347. Phosphoenolpyruvate synthase, EC 2.7.9.2
   atp + h2o + pyr => amp + 2 h + pep + pi  (cytoplasm)
   Genes: MA2458 or MA2667 or MA3408

348. Pyruvate kinase, EC 2.7.1.40
   adp + h + pep => atp + pyr  (cytoplasm)
   Genes: MA3890

349. Pyruvate decarboxylase, EC 4.1.1.1
   h + pyr => acald + co2  (cytoplasm)
   Genes: MA0594

350. Alcohol dehydrogenase (ethanol), EC 1.1.1.1, 1.1.1.71
   etoh + nad <=> acald + h + nadh  (cytoplasm)
   Genes: MA2630

351. Alcohol dehydrogenase (ethanol, NADP), EC 1.1.1.1, 1.1.1.184, 1.1.1.2
   etoh + nadp <=> acald + h + nadph  (cytoplasm)
   Genes: MA0403 or MA1901

352. Aldehyde dehydrogenase (acetaldehyde, NAD), EC 1.2.1.3, 1.2.1.5
   acald + h2o + nad => ac + 2 h + nadh  (cytoplasm)
   Genes: MA2860

353. THRAr
   thr-L <=> acald + gly  (cytoplasm)
   Genes: MA3520

354. Glycyl-tRNA synthetase, EC 6.1.1.14
   atp + gly + trnagly => amp + glytrna + ppi  (cytoplasm)
   Genes: MA0097

355. PYRFALDC
   fald + h + pyr => acetol + co2  (cytoplasm)
   Genes: MA3791 and MA3792

356. GTP:pyruvate O2-phosphotransferase
   gdp + h + pep => gtp + pyr  (cytoplasm)
   Genes: MA3890

357. Anthranilate synthase 2, EC 4.1.3.27
   chor + nh4 => anth + h2o + h + pyr  (cytoplasm)
   Genes: MA2986 and MA2987

358. Chorismate mutase, EC 5.4.99.5
   chor => pphn  (cytoplasm)
   Genes: MA1377

359. Prephenate dehydrogenase, EC 1.3.1.12
   nad + pphn => 34hpp + co2 + nadh  (cytoplasm)
   Genes: MA4595

360. Prephenate dehydratase, EC 4.2.1.51, 4.2.1.91
   h + pphn => co2 + h2o + phpyr  (cytoplasm)
   Genes: MA3150

361. Chorismate pyruvate lyase, EC 4.1.3.40
   chor => 4hbz + pyr  (cytoplasm)
   Genes: MA2986 and MA2987

362. Indole 3 pyruvate decarboxylase, EC 4.1.1.43, 4.1.1.74
   h + indpyr <=> co2 + id3acald  (cytoplasm)
   Genes: MA0594

363. Aldehyde dehydrogenase (indole-3-acetaldehyde, NAD), EC 1.2.1.3
   h2o + id3acald + nad => 2 h + ind3ac + nadh  (cytoplasm)
   Genes: MA2860

364. Phenylacetate-CoA ligase (indoleacetate)
   atp + coa + ind3ac => amp + indaccoa + ppi  (cytoplasm)
   Genes: MA2244 or MA3853

365. APPLP
   appl + atp => adp + applp + h  (cytoplasm)
   Genes: MA0940

366. Cobinamide adenyltransferase, EC 2.5.1.17
   atp + cbi + h <=> adocbi + pppi  (cytoplasm)
   Genes: MA2084

367. Adenylate kinase (Inorganic triphosphate), EC 2.7.4.3
   amp + pppi <=> adp + ppi  (cytoplasm)
   Genes: MA1096

368. Inorganic triphosphatase, EC 3.6.1.25
   h2o + pppi => h + pi + ppi  (cytoplasm)
   Genes: MA0083 or MA2351

369. Asparagine synthase (glutamine-hydrolysing), EC 6.3.5.4
   asp-L + atp + gln-L + h2o => amp + asn-L + glu-L + h + ppi  (cytoplasm)
   Genes: MA0051 or MA1966

370. L-asparaginase, EC 3.5.1.1, 3.5.1.38, 3.5.5.4
   asn-L + h2o => asp-L + nh4  (cytoplasm)
   Genes: MA1317

371. ASNTRS2-1
   asp-L + atp + trnaasn => amp + asntrna(asp) + ppi  (cytoplasm)
   Genes: MA1684

372. ASNTRS2-2
   asntrna(asp) + atp + gln-L + h2o => adp + asntrna + glu-L + h + pi  (cytoplasm)
   Genes: MA4522 and MA4523 and MA4524

373. Aspartate 1-decarboxylase, EC 4.1.1.11, 4.1.1.15
   asp-L + h => ala-B + co2  (cytoplasm)
   Genes: MA1949

374. NBAHH
   carn + h2o <=> ala-B + h + his-L  (cytoplasm)
   Genes: MA2653

375. Histidyl-tRNA synthetase, EC 6.1.1.21
   atp + his-L + trnahis => amp + histrna + ppi  (cytoplasm)
   Genes: MA0943

376. Aspartate carbamoyltransferase, EC 2.1.3.2
   asp-L + cbp => cbasp + h + pi  (cytoplasm)
   Genes: MA4501 and MA4502

377. Dihydroorotase, EC 3.5.2.3
   dhor-S + h2o <=> cbasp + h  (cytoplasm)
   Genes: MA0892

378. ASPKi
   asp-L + atp <=> 4pasp + adp  (cytoplasm)
   Genes: MA0131

379. ASADi
   4pasp + h + nadph => aspsa + nadp + pi  (cytoplasm)
   Genes: MA0430

380. DKFPASPL
   aspsa + dkfp + h + nadh => dohau + g3p + nad  (cytoplasm)
   Genes: MA4591

381. DOHDUS
   dohau + h2o + nad => dohdu + h + nadh + nh4  (cytoplasm)
   Genes: MA4592

382. DHQS2
   dohdu => 3dhq  (cytoplasm)
   Genes: MA4592

383. DHQAT
   3dhq + nh4 => 4adhq + h2o  (cytoplasm)

384. 4DHSS
   4adhq => 4adhs + h2o + h  (cytoplasm)

385. 4DHSD
   4adhs + 2 h + nadh => 4as + nad  (cytoplasm)

386. 4ASD
   4as => 4das + h2o  (cytoplasm)

387. ADCL2
   4das => 4abz + h2o + h  (cytoplasm)

388. Dihydropteroate synthase, EC 2.5.1.15
   4abz + 6hmhptpp + h => dhpt + ppi  (cytoplasm)
   Genes: MA3516

389. DHQD
   3dhq => 3dhsk + h2o  (cytoplasm)
   Genes: MA4593

390. Shikimate dehydrogenase, EC 1.1.1.25, 1.1.1.282
   nadp + skm <=> 3dhsk + h + nadph  (cytoplasm)
   Genes: MA4594

391. 6 deoxy 5 ketofructose 1 phosphate synthase 2 (from fdp), EC 2.2.1.11
   fdp + mthgxl <=> dkfp + g3p  (cytoplasm)
   Genes: MA2666 or MA3889

392. DKFPR
   dkfp + h + nadh <=> dkmp + nad  (cytoplasm)

393. DKFPS3
   f1p + mthgxl <=> dkfp + gald  (cytoplasm)
   Genes: MA2666 or MA3889

394. Fructose-bisphosphate aldolase, EC 4.1.2.13
   fdp <=> dhap + g3p  (cytoplasm)
   Genes: MA0439 or MA4591

395. Alkaline phosphatase, EC 3.1.3, 3.1.3.1, 3.1.3.2
   dhap + h2o => dha + pi  (cytoplasm)
   Genes: MA4354

396. D Fructose 1 phosphate D glyceraldehyde 3 phosphate lyase, EC 4.1.2.13
   f1p <=> dhap + glyald  (cytoplasm)
   Genes: MA0439 or MA4591

397. L-fuculose 1-phosphate aldolase, EC 4.1.2.17
   fc1p <=> dhap + lald-L  (cytoplasm)
   Genes: MA0263

398. G1PDH
   glyc1p + nad <=> dhap + h + nadh  (cytoplasm)
   Genes: MA3686

399. Quinolinate synthase, EC 2.5.1.72
   dhap + iasp => 2 h2o + h + pi + quln  (cytoplasm)
   Genes: MA0959

400. Triose-phosphate isomerase, EC 5.3.1.1
   g3p <=> dhap  (cytoplasm)
   Genes: MA4607

401. LCAD
   h2o + lald-L + nad => 2 h + lac-L + nadh  (cytoplasm)
   Genes: MA2860 or MA4086

402. 2-phospho-L-lactate synthase
   gtp + lac-L => 2plac-L + gdp + h  (cytoplasm)

403. LPPG synthetase, EC 2.7.7.68
   2plac-L + gtp + h => lppg + ppi  (cytoplasm)
   Genes: MA1488

404. ALCD19x
   glyald + h + nadph => glyc + nadp  (cytoplasm)
   Genes: MA2630

405. Glycerol dehydrogenase, EC 1.1.1.6
   glyc + nad => dha + h + nadh  (cytoplasm)
   Genes: MA0591

406. Alcohol dehydrogenase  glycerol  NADP, EC 1.1.1.2, 1.1.1.21, 1.1.1.372
   glyald + h + nadph => glyc + nadp  (cytoplasm)
   Genes: MA0403 or MA1901

407. DGLYOX
   glyald + h2o + nad => glyc-R + 2 h + nadh  (cytoplasm)
   Genes: MA2860

408. Methyglyoxylate synthase 2 (from g3p)
   g3p => mthgxl + pi  (cytoplasm)
   Genes: MA4607

409. Pyridoxal 5-phosphate synthase, EC 4.3.3.6
   g3p + gln-L + r5p => glu-L + 3 h2o + h + pi + pydx5p  (cytoplasm)
   Genes: MA1566 and MA1567

410. Tryptophan synthase (indoleglycerol phosphate), EC 4.1.2.8, 4.2.1.20
   3ig3p <=> g3p + indole  (cytoplasm)
   Genes: MA2990

411. Tryptophan synthase (indole), EC 4.2.1.122, 4.2.1.20
   indole + ser-L => h2o + trp-L  (cytoplasm)
   Genes: MA2991 or MA3198

412. Tryptophanyl-tRNA synthetase, EC 6.1.1.2
   atp + trnatrp + trp-L => amp + ppi + trptrna  (cytoplasm)
   Genes: MA0172

413. HSDx
   hom-L + nad <=> aspsa + h + nadh  (cytoplasm)
   Genes: MA2572

414. Homoserine dehydrogenase (NADPH), EC 1.1.1.3
   hom-L + nadp <=> aspsa + h + nadph  (cytoplasm)
   Genes: MA2572

415. ASPO2x
   asp-L + nad => h + iasp + nadh  (cytoplasm)
   Genes: MA0958

416. L-aspartate oxidase, EC 1.4.1.21
   asp-L + nadp => h + iasp + nadph  (cytoplasm)
   Genes: MA0958

417. Aspartyl-tRNA synthetase, EC 6.1.1.12, 6.1.1.23
   asp-L + atp + trnaasp => amp + asptrna + ppi  (cytoplasm)
   Genes: MA1684

418. Carbamoyl-phosphate synthase (glutamine-hydrolysing), EC 6.3.5.5
   2 atp + gln-L + h2o + hco3 => 2 adp + cbp + glu-L + 2 h + pi  (cytoplasm)
   Genes: MA2143 and MA2144

419. CTP synthase (glutamine), EC 6.3.4.2
   atp + gln-L + h2o + utp => adp + ctp + glu-L + 2 h + pi  (cytoplasm)
   Genes: MA3279

420. CMPSAS
   acnam + ctp <=> cmpacna + ppi  (cytoplasm)
   Genes: MA3766

421. CTPRIBFLVTX
   ctp + ribflv => cdp + fmn + h  (cytoplasm)
   Genes: MA0547

422. Cytidylate kinase (CMP), EC 2.7.4.14, 2.7.4.25
   atp + cmp <=> adp + cdp  (cytoplasm)
   Genes: MA1104

423. CYTK5
   ctp + dcmp <=> cdp + dcdp  (cytoplasm)
   Genes: MA1104

424. Nucleoside-diphosphate kinase (ATP:CDP), EC 2.7.4.6
   atp + cdp <=> adp + ctp  (cytoplasm)
   Genes: MA1524

425. FMNAT CTP
   ctp + fmn + h => fcd + ppi  (cytoplasm)
   Genes: MA1820

426. Nucleoside-triphosphatase (CTP), EC 3.6.1.15, 3.6.1.5
   ctp + h2o => cdp + h + pi  (cytoplasm)
   Genes: MA3706

427. Ribonucleoside-diphosphate reductase (CDP), EC 1.17.4.1
   cdp + trdrd => dcdp + h2o + trdox  (cytoplasm)
   Genes: MA1665

428. Cytidylate kinase (dCMP), EC 2.7.4.13, 2.7.4.14, 2.7.4.25
   atp + dcmp <=> adp + dcdp  (cytoplasm)
   Genes: MA1104

429. Nucleoside-diphosphate kinase (ATP:dCDP), EC 2.7.4.6
   atp + dcdp <=> adp + dctp  (cytoplasm)
   Genes: MA1524

430. DCTP deaminase, EC 3.5.4.13
   dctp + h2o + h => dutp + nh4  (cytoplasm)
   Genes: MA0440

431. DUTP diphosphatase, EC 3.6.1.-, 3.6.1.23, 3.6.1.9
   dutp + h2o => dump + h + ppi  (cytoplasm)
   Genes: MA0440

432. DCMP deaminase, EC 3.5.4.12
   dcmp + h2o + h <=> dump + nh4  (cytoplasm)
   Genes: MA0136 or MA0137

433. 5'-nucleotidase (dUMP), EC 3.1.3.5, 3.1.3.89
   dump + h2o => duri + pi  (cytoplasm)
   Genes: MA0104

434. Deoxyuridine phosphorylase, EC 2.4.2.1, 2.4.2.2, 2.4.2.3
   duri + pi <=> 2dr1p + ura  (cytoplasm)
   Genes: MA3242

435. Thymidine phosphorylase, EC 2.4.2.2, 2.4.2.4
   pi + thymd <=> 2dr1p + thym  (cytoplasm)
   Genes: MA3242

436. 5-Methylcytosine aminohydrolase
   5mcyt + h2o + h <=> nh4 + thym  (cytoplasm)
   Genes: MA2559

437. YUMP synthetase
   r5p + ura <=> h2o + psd5p  (cytoplasm)
   Genes: MA0208 and MA3271

438. Thymidylate synthase, EC 2.1.1.45
   dump + mlthf => dhf + dtmp  (cytoplasm)
   Genes: MA4543

439. DTMP kinase, EC 2.7.4.12, 2.7.4.13, 2.7.4.9
   atp + dtmp <=> adp + dtdp  (cytoplasm)
   Genes: MA4433

440. Nucleoside-diphosphate kinase (ATP:dTDP), EC 2.7.4.6
   atp + dtdp <=> adp + dttp  (cytoplasm)
   Genes: MA1524

441. Glucose-1-phosphate thymidylyltransferase, EC 2.7.7.24
   dttp + g1p + h <=> dtdpglu + ppi  (cytoplasm)
   Genes: MA2183 or MA3022 or MA3777

442. DTDPglucose 4,6-dehydratase, EC 4.2.1.46
   dtdpglu => dtdp4d6dg + h2o  (cytoplasm)
   Genes: MA2186 or MA3779

443. DTDP-4-dehydrorhamnose 3,5-epimerase, EC 5.1.3.13
   dtdp4d6dg => dtdp4d6dm  (cytoplasm)
   Genes: MA1909 or MA3780

444. DTDP-4-dehydrorhamnose reductase, EC 1.1.1.133
   dtdp4d6dm + h + nadph => dtdprmn + nadp  (cytoplasm)
   Genes: MA3778

445. DTTP nucleotidohydrolase, EC 3.6.1.39, 3.6.1.5
   dttp + h2o => dtdp + h + pi  (cytoplasm)
   Genes: MA3706

446. dna_met
   0.58 datp + 0.44 dctp + 0.44 dgtp + 0.59 dttp => dna_met + 2.05 ppi  (cytoplasm)

447. 5'-nucleotidase (dTMP), EC 3.1.3.35, 3.1.3.5, 3.1.3.89
   dtmp + h2o => pi + thymd  (cytoplasm)
   Genes: MA0104